Kinetic measurements of one enzymatic reaction
Homo sapiens: unspecific monooxygenase (EC 1.14.14.1).
  - forward direction; recombinant; pH 7.4, 37 °C; Kd(Indole) 1.3e-05 ± 1e-06 M, concentration(unknown compound) 2e-07 M, kcat/Km(Indole) 183.3 ± 16.67 M^-1 s^-1, concentration(Indole) 0 to 0.0003 M, kcat 0.02833 ± 0.001667 s^-1, Km(Indole) 0.000157 ± 1.1e-05 M

Reaction: 2 O2 + 2 Indole <-> 2 H2O + Indigo Blue (SABIO-RK)